Data on one enzyme class from the literature (BRENDA) (part 1 of 48)

Enzyme: EC 3.2.1.1: alpha-amylase.
MetaCyc pathways: glycogen biosynthesis I (from ADP-D-Glucose); glycogen degradation I; starch biosynthesis; starch degradation I; starch degradation IV; starch degradation V; trehalose biosynthesis V
BRENDA pathways: glycogen biosynthesis; starch degradation
KEGG pathways: Biosynthesis of secondary metabolites; Starch and sucrose metabolism
Protein:
- Moesziomyces antarcticus, Moesziomyces antarcticus CBS 6678, Thermoanaerobacter thermohydrosulfuricus, Thermoanaerobacter thermohydrosulfuricus E 101-69, Niallia circulans, Niallia circulans G-6, Lipomyces starkeyi, Lipomyces starkeyi CBS 1809, Fusidium sp., Fusidium sp. BX-1, Aspergillus oryzae, Bacillus subtilis, Geobacillus stearothermophilus, Pisum sativum, [Bacillus] caldovelox, Bacillus licheniformis, Bacillus licheniformis 44MB82, Brevibacillus brevis, Rasamsonia emersonii, Rasamsonia emersonii CBS 814.70, Sus scrofa, Bacillus licheniformis TCRDC-B13, Bacillus subtilis 65, Lysobacter brunescens, Clostridium butyricum, Clostridium butyricum T-7, Streptomyces hygroscopicus, Rattus norvegicus, Limosilactobacillus fermentum, Limosilactobacillus fermentum D-39, Alicyclobacillus acidocaldarius, Alicyclobacillus acidocaldarius A-2, Gallus gallus, Homo sapiens, Tenebrio molitor, Hordeum vulgare, Aspergillus awamori, Thermoactinomyces sp., Thermoactinomyces sp. No. 15, Thermoactinomyces vulgaris, Thermoactinomyces vulgaris R-47, Bacillus licheniformis CUMC305, Acinetobacter sp., Aspergillus niger, Bacillus amyloliquefaciens, Bacillus sp. (in: Bacteria), Bacillus sp. (in: Bacteria) 11-15, Humicola brevis, Humicola insolens, Humicola stellata, Malbranchea pulchella, Micromonospora vulgaris, Mycothermus thermophilus, Priestia megaterium, Rhizomucor miehei, Rhizomucor pusillus, Rhizopus microsporus, Thermoascus aurantiacus, Thermoascus crustaceus, Thermochaetoides thermophila, Thermomonospora curvata, Thermomonospora viridis, Thermomonospora vulgaris, Thermomyces dupontii, Thermomyces lanuginosus, Thermothelomyces myriococcoides, Trichocladium griseum, Weizmannia coagulans, Weizmannia coagulans CUMC512, Calvatia gigantea, Paecilomyces sp. (in: Eurotiomycetes), Mus musculus, Bacillus sp. (in: Bacteria) 11-1S, Bacillus licheniformis NCIB 6346, Bacillus licheniformis NCIB 6816, Bacillus licheniformis NCIB 7224, Bacillus licheniformis NCIB 8061, Bacillus licheniformis NCIB 8537, Bacillus licheniformis NCIB 8549, Bacillus licheniformis NCIB 8874, Bacillus licheniformis NCIB 9668, Bacillus licheniformis NCTC 8233, Dioscorea dumetorum, Alicyclobacillus acidocaldarius 104-1A, Alicyclobacillus acidocaldarius Agnano 101, Clostridium acetobutylicum, Ruminobacter amylophilus, Ruminobacter amylophilus 70, Drosophila melanogaster, Escherichia coli, Oryza sp., Triticum aestivum, Vigna radiata, Xanthomonas campestris, Pyrococcus furiosus, Callosobruchus chinensis, Mesocentrotus nudus, Corallococcus coralloides, Corallococcus coralloides D, Streptomyces megasporus, Streptomyces megasporus SD12, Bacillus sp. (in: Bacteria) IMD 434, Aspergillus awamori KT-11, Bacillus sp. (in: Bacteria) KSM-1378, Oryza sativa, Halomonas meridiana, Cryptococcus sp. (in: Fungi), Cryptococcus sp. (in: Fungi) S-2, Struthio camelus, Bacillus licheniformis CCM 2145, Geobacillus stearothermophilus CCM 2183, Micrococcus luteus, Kocuria varians, Thermomyces lanuginosus IISc91, Cavia porcellus, Leishmania major, Ascaris suum, Lactobacillus amylovorus, Lacticaseibacillus manihotivorans, Lacticaseibacillus manihotivorans LMG 18010, Bacillus sp. (in: Bacteria) TS-23, Saitozyma flava, Methanocaldococcus jannaschii, Pseudoalteromonas haloplanktis, Bacillus sp. (in: Bacteria) ANT-6, Klebsiella pneumoniae, Mytilus galloprovincialis, Halothermothrix orenii, Bacillus amyloliquefaciens NCIM 2829, Malus pumila, Geobacillus thermodenitrificans, Geobacillus thermodenitrificans HRO10, Apis mellifera, Penicillium chrysogenum, Penicillium griseofulvum, Tribolium castaneum, Sutcliffiella halmapala, Lysinibacillus sphaericus, Bacillus licheniformis NA-14, Geobacillus thermoleovorans, Geobacillus thermoleovorans NP54, Bacillus subtilis KCC103, Bacillus subtilis WB600, Bacillus sp. (in: Bacteria) YX-1, Hyphopichia burtonii, Fusicoccum sp., Fusicoccum sp. BCC4124, Halalkalibacterium halodurans, Halalkalibacterium halodurans 38C-2-1, Hyphopichia burtonii 15-1, Geobacillus stearothermophilus JT2, Tribolium confusum, Gadus morhua, Oncorhynchus mykiss, Morimus funereus, Bacillus sp. KR-8104, Hypothenemus hampei, Anthonomus grandis, Callosobruchus maculatus, Aspergillus luchuensis, Nocardiopsis sp., Nocardiopsis sp. 7326, Zabrotes subfasciatus, Aspergillus sclerotiorum, Tecia solanivora, Aspergillus fumigatus, Anoxybacillus flavithermus, Chloroflexus aurantiacus, Desulfurococcus mucosus, Dictyoglomus thermophilum, Lactiplantibacillus plantarum, Lederbergia lentus, Lipomyces kononenkoae, Pyrococcus woesei, Pyrodictium abyssi, Rhizopus sp., Rhodothermus marinus, Staphylothermus marinus, Thermococcus aggregans, Thermococcus celer, Thermococcus fumicolans, Thermococcus guaymasensis, Thermococcus hydrothermalis, Thermococcus litoralis, Thermococcus profundus, Thermothelomyces heterothallicus, Thermotoga maritima, Thermus filiformis, Bacillus mojavensis, Bacillus mojavensis A21, Geobacillus sp., Geobacillus sp. IIPTN / MTCC 5319, Lactobacillus amylovorus KCTC 3597, Geobacillus sp. LH8, Bacillus amyloliquefaciens MTCC 610, Acarus siro, Aleuroglyphus ovatus, Caloglyphus redickorzevi, Carpoglyphus lactis, Chortoglyphus arcuatus, Dermatophagoides farinae, Lepidoglyphus destructor, Tyroborus lini, Tyrophagus putrescentiae, Bacillus sp. (in: Bacteria) BKL20, Bacillus licheniformis MTCC 6598, Lepidium sativum, Glycine max, Penicillium brevicompactum, Saccharolobus shibatae, Saccharolobus solfataricus, Saccharolobus solfataricus KM1, Saccharolobus solfataricus 2, Halorubrum xinjiangense, Haloferax mediterranei, Haloarcula sp., Haloarcula sp. S-1, Brevibacillus laterosporus, Alcaligenes faecalis, Alcaligenes faecalis SSB170, Fusarium solani, Bacillus amyloliquefaciens ATCC 23350, Saccharomyces cerevisiae, Lichtheimia ramosa, Streptococcus equinus, Streptococcus equinus 148, Streptomyces fragilis, Streptomyces fragilis DA7-7, Corallococcus sp. EGB, Aspergillus oryzae IFO-30103, Bacillus cereus, Brevibacillus borstelensis, Brevibacillus sp., Trichoderma pseudokoningii, Anoxybacillus sp. AH1, Bacillus acidicola, Anoxybacillus beppuensis, Anoxybacillus beppuensis TSSC-1, Aureobasidium pullulans, Aureobasidium pullulans N13d, Bacillus sp. A-3-15, Bacillus sp. ALSHL3, Bacillus sp. GM8901, Bacillus sp. I-3, Bacillus sp. marini, Bacillus sp. TS-23, Bacillus sp. TSCVKK, Bacillus sp. WN 11, Bacillus subtilis AX20, Bacillus subtilis DM-03, Chromohalobacter sp. TVSP 101, Eisenia fetida, Halobacillus sp. amylus, Halobacillus sp. amylus HM454199, Marinobacter sp. EMB8, Nocardiopsis sp. B2, Pseudomonas sp. K6-28-040, Rossellomorea aquimaris, Rossellomorea aquimaris VITP4, Saccharopolyspora sp. A9, Streptomyces sp. D1, Thermus sp., Vibrio sp., Wangia sp. C52, Zunongwangia profunda, uncultured bacterium, Aspergillus oryzae EMS-18, Geobacillus sp. 4j, Lasiodiplodia theobromae, Aspergillus vadensis, Aspergillus flavus [De Mot 1987, Melasniemi 1987, Takasaki 1982, Kelly 1985, Ohno 1992, Takagi 1971, Beers 1990, Bealin-Kelly 1990, Dobreva 1989, Graber 1989, Tsvetkov 1989, Bunni 1989, Brumm 1988, Furuichi 1989, Bajpai 1989, Hayashida 1988, von Tigerstrom 1987, Tanaka 1987, Hoshiko 1987, Reddy 1987, Sen 1986, Kanno 1986, Buonocore 1985, Takasaki 1985, Rogers 1985]
- further papers [Bhella 1985, Obi 1984, Pierre 1984, Rauscher 1984a, Rauscher 1984b, Wahlefeld 1984, Foo 1984, Sakano 1983, Sakano 1982, Shimizu 1978, Takasaki 1983, Krishnan 1983, Orlando 1983, Kindle 1983, Kekos 1983, Zenin 1983, Schibler 1982, Uchino 1982, Morgan 1981, Medda 1980, Emiola 1980, Detera 1979, Ingle 1978, Glymph 1977, McWethy 1977]
- further papers [Buonocore 1976a, Buonocore 1976b, Svensson 1994, Allam 1975, Rick 1974, Laderman 1993, Stiefel 1973, Sanders 1972, Keller 1971, Podoler 1971, Pfueller 1969, Hobbs 1974, Tajiri 1983, Nakatani 1996, Farez-Vidal 1995, Dey 1999, Hamilton 1999, Anindyawati 1998, Ikawa 1998, Terashima 1996a, Juge 1998, Coronado 2000, Leloup 1997, Iefuji 1996, Suvd 2000]
- further papers [Nahoum 2000, Jensen 1992, Abdel-Naby 1998, Oosthuizen 1994, Dercova 1991, Ilori 1997, Adeleye 1990, Bank 1991, Liu 1992, Mishra 1996, Sogaard 1993, Rauscher 1974, Wahlefeld 1974, Street 1974, Hillmann 1974, Jacobson 2001, Zoltowska 2001, Khajeh 2001, Rodriguez Sanoja 2000, Ramasubbu 2004, Fitter 2001, Rydberg 2002, Aguilar 2000, Chang 2003, Wanderley 2004]
- further papers [Kim 2001, Suvd 2001, D'Amico 2003, Burhan 2003, Tull 2001, Kato 2001, Kainuma 1998, Momma 2004, Fisher 2006, Kandra 2005, Fitter 2004, Juge 2006, Bravo Rodriguez 2006, Ramachandran 2004, Lombrana 2005, Yoon 2005, Mizuno 2004, Sivakumar 2006, Kang 2004, De 2005, Kanwal 2004, Duy 2005, Ezeji 2006, Babacan 2005, Funke 2005]

References:
[De Mot 1987] De Mot, R.; Verachtert, H. Purification and characterization of extracellular alpha-amylase and glucoamylase from the yeast Candida antarctica CBS 6678 (1987), Eur. J. Biochem., 164, 643-654.
[Melasniemi 1987] Melasniemi, H. Characterization of alpha-amylase and pullulanase activities of Clostridium thermohydrosulfuricum. Evidence for a novel thermostable amylase (1987), Biochem. J., 246, 193-197.
[Takasaki 1982] Takasaki, Y. Production of maltohexaose by alpha-amylase from Bacillus circulans G-6 (1982), Agric. Biol. Chem., 46, 1539-1547.
[Kelly 1985] Kelly, C.T.; Moriarty, M.E.; Fogarty, W.M. Thermostable extracellular alpha-amylase and alpha-glucosidase of Lipomyces starkeyi (1985), Appl. Microbiol. Biotechnol., 22, 352-358.
[Ohno 1992] Ohno, N.; Ijuin, T.; Song, S.; Uchiyama, S.; Shinoyama, H.; Ando, A.; Fujii, T. Purification and Properties of Amylases Extracellularly Produced by an Imperfect Fungus, Fusidium sp. BX-1 in a Glycerol Medium. (1992), Biosci. Biotechnol. Biochem., 56, 465-471.
[Takagi 1971] Takagi, T.; Toda, H.; Isemura, T. Bacterial and mold amylases (1971), The Enzymes, 3rd Ed. (Boyer, P. D. , ed. ), 5, 235-271.
[Beers 1990] Beers, E.P.; Duke, S.H. Characterization of alpha-amylase from shoots and cotyledons of pea (Pisum sativum L.) seedlings (1990), Plant Physiol., 92, 1154-1163.
[Bealin-Kelly 1990] Bealin-Kelly, F.J.; Kelly, C.T.; Fogarty, W.M. The alpha-amylase of the caldoactive bacterium Bacillus caldovelox (1990), Biochem. Soc. Trans., 18, 310-311.
[Dobreva 1989] Dobreva, E.; Ivanova, V. Characterisierung der Stärkehydrolysate nach Einwirkung einer thermostabilen alpha-Amylase (1989), Acta Biotechnol., 9, 549-554.
[Graber 1989] Graber, M.; Combes, D. Effect of polyols on fungal alpha-amylase thermostability (1989), Enzyme Microb. Technol., 11, 673-677.
[Tsvetkov 1989] Tsvetkov, V.T.; Emanuilova, E.I. Purification and properties of heat stable alpha-amylase from Bacillus brevis (1989), Appl. Microbiol. Biotechnol., 31, 246-248.
[Bunni 1989] Bunni, L.; McHale, L.; McHale, A.P. Production, isolation and partial characterization of an amylase system produced by Talaromyces emersonii CBS 814.70 (1989), Enzyme Microb. Technol., 11, 370-375.
[Brumm 1988] Brumm, P.J.; Hebeda, R.E.; Teague, W.M. Purification and properties of a new, commercial, thermostable Bacillus stearothermophilus alpha-amylase (1988), Food Biotechnol., 2, 67-80.
[Furuichi 1989] Furuichi, Y.; Takahashi, T. Purification and characterization of porcine salivary amylase (1989), Agric. Biol. Chem., 53, 293-294.
[Bajpai 1989] Bajpai, P.; Bajpai, P.K. High-temperature alkaline alpha-amylase from Bacillus licheniformis TCRDC-B13 (1989), Biotechnol. Bioeng., 33, 72-78.
[Hayashida 1988] Hayashida, S.; Teramoto, Y.; Inoue, T. Production and characterization of raw-potato-starch-digesting alpha-amylase from Bacillus subtilis 65 (1988), Appl. Environ. Microbiol., 54, 1516-1522.
[von Tigerstrom 1987] von Tigerstrom, R.G.; Stelmaschuk, S. Purification and partial characterization of an amylase from Lysobacter brunescens (1987), J. Gen. Microbiol., 133, 3437-3443.
[Tanaka 1987] Tanaka, T.; Ishimoto, E.; Shimomura, Y.; Taniguchi, M.; Oi, S. Purification and some properties of raw starch-binding amylase of Clostridium butyricum T-7 isolated from mesophilic methane sludge (1987), Agric. Biol. Chem., 51, 399-405.
[Hoshiko 1987] Hoshiko, S.; Makabe, O.; Nojiri, C.; Katsumata, K.; Satoh, E.; Nagaoka, K. Molecular cloning and characterization of the Streptomyces hygroscopicus alpha-amylase gene (1987), J. Bacteriol., 169, 1029-1036.
[Reddy 1987] Reddy, M.K.; Heda, G.D.; Reddy, J.K. Purification and characterization of alpha-amylase from rat pancreatic acinar carcinoma. Comparison with pancreatic alpha-amylase (1987), Biochem. J., 242, 681-687.
[Sen 1986] Sen, S.; Chakrabarty, S.L. Amylase from Lactobacillus cellobiosus D-39 isolated from vegetable wastes: purification and characterization (1986), J. Appl. Bacteriol., 60, 419-423.
[Kanno 1986] Kanno, M. A Bacillus acidocaldarius alpha-amylase that is highly stable to heat under acidic conditions (1986), Agric. Biol. Chem., 50, 23-31.
[Buonocore 1985] Buonocore, V.; De Biasi, M.G.; Giardina, P.; Poerio, E.; Silano, V. Purification and properties of an alpha-amylase tetrameric inhibitor from wheat kernel (1985), Biochim. Biophys. Acta, 831, 40-48.
[Takasaki 1985] Takasaki, Y. An amylase producing maltotriose from Bacillus subtilis (1985), Agric. Biol. Chem., 49, 1091-1097.
[Rogers 1985] Rogers, J.C. Two barley alpha-amylase gene families are regulated differently in aleurone cells (1985), J. Biol. Chem., 260, 3731-3738.
[Bhella 1985] Bhella, R.S.; Altosaar, I. Purification and some properties of the extracellular alpha-amylase from Aspergillus awamori (1985), Can. J. Microbiol., 31, 149-153.
[Obi 1984] Obi, S.K.C.; Odibo, F.J.C. Some properties of a highly thermostable alpha-amylase from a Thermoactibomyces sp. (1984), Can. J. Microbiol., 30, 780-785.
[Pierre 1984] Pierre, K.J.; Tung, K.K. alpha-Amylase. UV-method with maltotetraose (1984), Methods Enzym. Anal. , 3rd Ed. (Bergmeyer, H. U. , ed. ), 4, 146-151.
[Rauscher 1984a] Rauscher, E. alpha-Amylase. UV-method with maltoheptaose (1984), Methods Enzym. Anal. , 3rd Ed. (Bergmeyer, H. U. , ed. ), 4, 152-157.
[Rauscher 1984b] Rauscher, E. alpha-Amylase. Colorimetric method (1984), Methods Enzym. Anal. , 3rd Ed. (Bergmeyer, H. U. , ed. ), 4, 157-161.
[Wahlefeld 1984] Wahlefeld, A.W. alpha-Amylase. Determination with coloured insoluble substrates (1984), Methods Enzym. Anal. , 3rd Ed. (Bergmeyer, H. U. , ed. ), 4, 161-167.
[Foo 1984] Foo, Y.; Rosalki, S.B. Isoenzymes of alpha-amylase (1984), Methods Enzym. Anal. , 3rd Ed. (Bergmeyer, H. U. , ed. ), 4, 167-177.
[Sakano 1983] Sakano, Y.; Fukushima, J.; Kobayashi, T. Hydrolysis of alpha-1,4- and alpha-1,6-glucosidic linkages in trisaccharides by the Thermoactinomyces vulgaris alpha-amylase (1983), Agric. Biol. Chem., 47, 2211-2216.
[Sakano 1982] Sakano, Y.; Hiraiwa, S.i.; Fukushima, J.; Kobayashi, T. Enzymatic properties and action pattern of Thermoactinomyces vulgaris alpha-amylase (1982), Agric. Biol. Chem., 46, 1121-1129.
[Shimizu 1978] Shimizu, M.; Kanno, M.; Tamura, M.; Suekane, M. Purification and some properties of a novel alpha-amylase produced by a strain of Thermoactinomyces vulgaris (1978), Agric. Biol. Chem., 42, 1681-1688.
[Takasaki 1983] Takasaki, Y. An amylase producing maltotetraose and maltopentaose from Bacillus circulans (1983), Agric. Biol. Chem., 47, 2193-2199.
[Krishnan 1983] Krishnan, T.; Chandra, A.K. Purification and characterization of alpha-amylase from Bacillus licheniformis CUMC305 (1983), Appl. Environ. Microbiol., 46, 430-437.
[Orlando 1983] Orlando, A.R.; Ade, P.; di Maggio, D.; Fanelli, C.; Vittozzi, L. The purification of a novel amylase from Bacillus subtilis and its inhibition by wheat proteins (1983), Biochem. J., 209, 561-564.
[Kindle 1983] Kindle, K.L. Characterization and production of thermostable alpha-amylase (1983), Appl. Biochem. Biotechnol., 8, 153-170.
[Kekos 1983] Kekos, D.; Macris, B.J. Production and characterization of amylase from Calvatia gigantea (1983), Appl. Environ. Microbiol., 45, 935-941.
[Zenin 1983] Zenin, C.T.; Park, Y.K. Purification and characterization of acid alpha-amylase from Paecilomyces sp. (1983), J. Ferment. Technol., 61, 109-112.
[Schibler 1982] Schibler, U.; Pittet, A.C.; Young, R.A.; Hagenbuechle, O.; Tosi, M.; Gellman, S.; Wellauer, P.K. The mouse alpha-amylase multigene family. Sequence organization of members expressed in the pancreas, salivary gland and liver (1982), J. Mol. Biol., 155, 247-266.
[Uchino 1982] Uchino, F. A thermostable and unusually acidophilic amylase produced by a thermophilic acidophilic Bacillus sp. (1982), Agric. Biol. Chem., 46, 7-13.
[Morgan 1981] Morgan, F.J.; Priest, F.G. Characterization of a thermostable alpha-amylase from Bacillus licheniformis NCIB 6343 (1981), J. Appl. Bacteriol., 50, 107-114.
[Medda 1980] Medda, S.; Chandra, A.K. New strains of Bacillus licheniformis and Bacillus coagulans producing thermostable alpha-amylase active at alkaline pH (1980), J. Appl. Bacteriol., 48, 47-58.
[Emiola 1980] Emiola, L.O. Multiple components of alpha-amylase in germinating tubers of a yam, Dioscorea dumetorum (1980), J. Biochem., 87, 289-295.
[Detera 1979] Detera, S.D.; Friedberg, F. Molecular weight of B. subtilis alpha-amylase derived from chemical studies (1979), Int. J. Pept. Protein Res., 14, 364-372.
[Ingle 1978] Ingle, M.B.; Erikson, R.J. Bacterial alpha-amylases (1978), Adv. Appl. Microbiol., 24, 257-278.
[Glymph 1977] Glymph, J.L.; Stutzenberger, F.J. Production, purification, and characterization of alpha-amylase from Thermomonospora curvata (1977), Appl. Environ. Microbiol., 34, 391-397.
[McWethy 1977] McWethy, S.J.; Hartman, P.A. Purification and some properties of an extracellular alpha-amylase from Bacteroides amylophilus (1977), J. Bacteriol., 129, 1537-1544.
[Buonocore 1976a] Buonocore, V.; Poerio, E.; Pace, W.; Petrucci, T.; Silano, V.; Tomasi, M. Interaction of Tenebrio molitor L. alpha-amylase with a wheat flour protein inhibitor (1976), FEBS Lett., 67, 202-206.
[Buonocore 1976b] Buonocore, V.; Poerio, E.; Silano, V.; Tomasi, M. Physical and catalytic properties of alpha-amylase from Tenebrio molitor L. larvae (1976), Biochem. J., 153, 621-625.
[Svensson 1994] Svensson, B. Protein engineering in the alpha-amylase family: catalytic mechanism, substrate specificity and stability (1994), Plant Mol. Biol., 25, 141-157.
[Allam 1975] Allam, A.M.; Hussein, A.M.; Ragab, A.M. Amylase of the thermophilic actinomycete Thermomonospora vulgaris (1975), Z. Allg. Mikrobiol., 15, 393-398.
[Rick 1974] Rick, W.; Stegbauer, H.P. alpha-Amylase. Messung der reduzierenden Gruppen (1974), Methods Enzym. Anal. , 3rd Ed. (Bergmeyer, H. U. , ed. ), 1, 919-923.
[Laderman 1993] Laderman, K.A.; Davis, B.R.; Krutzsch, H.C.; Lewis, M.S.; Griko, Y.V.; Privalov, P.L.; Anfinsen, C.B. The purification and characterization of an extremely thermostable alpha-amylase from the hyperthermophilic archaebacterium Pyrococcus furiosus (1993), J. Biol. Chem., 268, 24394-24401.
[Stiefel 1973] Stiefel, D.J.; Keller, P.J. Preparation and some properties of human pancreatic amylase including a comparison with human parotid amylase (1973), Biochim. Biophys. Acta, 302, 345-361.
[Sanders 1972] Sanders, T.G.; Rutter, W.J. Molecular properties of rat pancreatic and parotid alpha-amylase (1972), Biochemistry, 11, 130-136.
[Keller 1971] Keller, P.J.; Kauffman, D.L.; Allan, B.A.; Williams, B.L. Further studies on the structural differences between the isoenzymes of human parotid alpha-amylase (1971), Biochemistry, 10, 4867-4874.
[Podoler 1971] Podoler, H.; Applebaum, S.W. The alpha-amylase of the beetle Callosobruchus chinensis. Properties (1971), Biochem. J., 121, 321-325.
[Pfueller 1969] Pfueller, S.L.; Elliott, W.H. The extracellular alpha-amylase of Bacillus stearothermophilus (1969), J. Biol. Chem., 244, 48-54.
[Hobbs 1974] Hobbs, J.R.; Aw, S.E. Messung nach elektrophoretischer Trennung (1974), Methods Enzym. Anal. , 3rd Ed. (Bergmeyer, H. U. , ed. ), 1, 943-949.
[Tajiri 1983] Tajiri, T.; Koba, Y.; Ueda, S. Amylase inhibitors produced by Streptomyces sp. No. 280 (1983), Agric. Biol. Chem., 47, 671-679.
[Nakatani 1996] Nakatani, H.; Kobayashi, I. Enzymatic properties of alpha-amylase from sea urchin, Strongylocentrotus nudas (1996), Comp. Biochem. Physiol. B, 113, 383-386.
[Farez-Vidal 1995] Farez-Vidal, M.E.; Fernandez-Vivas, A.; Gonzales, F.; Arias, J.M. Properties and significance of an alpha-amylase produced by Myxococcus coralloides D (1995), J. Appl. Bacteriol., 78, 14-19.
[Dey 1999] Dey, S.; Agarwal, S.O. Characterization of a thermostable alpha-amylase from a thermophilic Streptomyces megasporus strain SD12 (1999), Indian J. Biochem. Biophys., 36, 150-157.
[Hamilton 1999] Hamilton, L.M.; Kelly, C.T.; Fogarty, W.M. Purification and properties of the raw strach-degrading alpha-amylase of Bacillus sp. IMD 434 (1999), Biotechnol. Lett., 21, 111-115.
[Anindyawati 1998] Anindyawati, T.; Melliawati, R.; Ito, K.; Iizuka, M.; Minamiura, N. Three Different Types of ?-Amylases from Aspergillus awamori KT-11: Their Purifications, Properties, and Specificities. (1998), Biosci. Biotechnol. Biochem., 62, 1351-1357.
[Ikawa 1998] Ikawa, K.; Araki, H.; Tsujino, Y.; Hayashi, Y.; Igarashi, K.; Hatada, Y.; Hagihara, H.; Ozawa, T.; Ozaki, K.; Kobayashi, T.; Ito, S. Hyperexpression of the gene for a Bacillus alpha-amylase in Bacillus subtilis cells: enzymatic properties and crystallization of the recombinant enzyme (1998), Biosci. Biotechnol. Biochem., 62, 1720-1725.
[Terashima 1996a] Terashima, M.; Kawai, M.; Kumagai, M.H.; Rodriguez, R.L.; Katoh, S. Characteristics of a chimeric enzyme engineered from two rice alpha-amylase isozymes (1996), Appl. Microbiol. Biotechnol., 45, 607-611.
[Juge 1998] Juge, N.; Svensson, B.; Williamson, G. Secretion, purification, and characterisation of barley alpha-amylase produced by heterologous gene expression in Aspergillus niger (1998), Appl. Microbiol. Biotechnol., 49, 385-392.
[Coronado 2000] Coronado, M.J.; Vargas, C.; Hofemeister, J.; Ventosa, A.; Nieto, J.J. Production and biochemical characterization of an alpha-amylase from the moderate halophile Halomonas meridiana (2000), FEMS Microbiol. Lett., 183, 67-71.
[Leloup 1997] Leloup, L.; Haddaoui, E.A.; Chambert, R.; Petit-Glatron, M.F. Characterization of the rate-limiting step of the secretion of Bacillus subtilis alpha-amylase overproduced during the exponential phase of growth (1997), Microbiology, 143, 3295-3303.
[Iefuji 1996] Iefuji, H.; Chino, M.; Kato, M.; Iimura, Y. Raw-starch-digesting and thermostable alpha-amylase from the yeast Cryptococcus sp. S-2: purification, characterization, cloning and sequencing (1996), Biochem. J., 318, 989-996.
[Suvd 2000] Suvd, D.; Takase, K.; Fujimoto, Z.; Matsumura, M.; Mizuno, H. Purification, crystallization and preliminary X-ray crystallographic study of alpha-amylase from Bacillus stearothermophilus (2000), Acta Crystallogr. Sect. D, 56, 200-202.
[Nahoum 2000] Nahoum, V.; Roux, G.; Anton, V.; Rouge, P.; Puigserver, A.; Bischoff, H.; Henrissat, B.; Payan, F. Crystal structures of human pancreatic alpha-amylase in complex with carbohydrate and proteinaceous inhibitors (2000), Biochem. J., 346, 201-208.
[Jensen 1992] Jensen, B.; Olsen, J. Physicochemical properties of a purified alpha-amylase from the thermophilic fungus Thermomyces lanuginosus (1992), Enzyme Microb. Technol., 14, 112-116.
[Abdel-Naby 1998] Abdel-Naby, M.A.; Hashem, A.M.; Esawy, M.A.; Abdel-Fattah, A.F. Immobilization of Bacillus subtilis alpha-amylase and characterization of its enzymatic properties (1998), Microbiol. Res., 153, 319-325.
[Oosthuizen 1994] Oosthuizen, V.; Naude, R.J.; Oelofsen, W.; Muramoto, K.; Kamiya, H. Ostrich, pancreatic alpha-amylase: kinetic properties, amino terminal sequence and subsite structure (1994), Int. J. Biochem., 26, 1313-1321.
[Dercova 1991] Dercova, K.; Augustin, J.; Krajcova, D. Cell growth and alpha-amylase production characteristics of Bacillus subtilis (1991), Folia Microbiol. (Praha), 37, 17-23.
[Ilori 1997] Ilori, M.O.; Amund, O.O.; Omidiji, O. Purification and properties of an alpha-amylase produced by a cassava-fermenting strain of Micrococcus luteus (1997), Folia Microbiol. (Praha), 42, 445-449.
[Adeleye 1990] Adeleye, A.I. Purification and properties of alpha-amylase from Micrococcus varians (1990), J. Basic Microbiol., 30, 717-722.
[Bank 1991] Bank, R.A.; Hettema, E.H.; Arwert, F.; Nieuw Amerongen, A.V.; Pronk, J.C. Electrophoretic characterization of posttranslational modifications of human parotid salivary alpha-amylase (1991), Electrophoresis, 12, 74-79.
[Liu 1992] Liu, S.C.; Ogretmen, B.; Chuang, Y.Y.; Stark, B.C. Selection and characterization of alpha-amylase-overproducing recombinant Escherichia coli containing the bacterial hemoglobin gene (1992), Appl. Microbiol. Biotechnol., 38, 239-242.
[Mishra 1996] Mishra, R.S.; Maheshwari, R. Amylases of the thermophilic fungus Thermomyces lanuginosus: their purification, properties, action on starch and response to heat (1996), J. Biosci., 21, 653-672.
[Sogaard 1993] Sogaard, M.; Andersen, J.S.; Roepstorff, R.; Svensson, B. Electrospray mass spectrometry characterization of post-translational modification of barley alpha-amylase 1 produced in yeast (1993), Biotechnology, 11, 1162-1165.
[Rauscher 1974] Rauscher, E. Messung der Abbauprodukte Maltose und Glucose (1974), Methods Enzym. Anal. , 3rd Ed. (Bergmeyer, H. U. , ed. ), 1, 923-927.
[Wahlefeld 1974] Wahlefeld, A.W. Messung mit gefärbten unlösliche Substraten (1974), Methods Enzym. Anal. , 3rd Ed. (Bergmeyer, H. U. , ed. ), 1, 927-931.
[Street 1974] Street, H.V. Messung des Jod-Stärke-Komplexes (1974), Methods Enzym. Anal. , 3rd Ed. (Bergmeyer, H. U. , ed. ), 1, 931-936.
[Hillmann 1974] Hillmann, G. Messung durch Endpunktbestimmung auf Papier (1974), Methods Enzym. Anal. , 3rd Ed. (Bergmeyer, H. U. , ed. ), 1, 936-943.
[Jacobson 2001] Jacobson, R.L.; Schlein, Y.; Eisenberger, C.L. The biological function of sand fly and Leishmania glycosidases (2001), Med. Microbiol. Immunol., 190, 51-55.
[Zoltowska 2001] Zoltowska, K. Purification and characterization of alpha-amylases from the intestine and muscle of Ascaris suum (Nematoda) (2001), Acta Biochim. Pol., 48, 763-774.
[Khajeh 2001] Khajeh, K.; Nemat-Gorgani, M. Comparative studies on a mesophilic and a thermophilic alpha-amylase (2001), Appl. Biochem. Biotechnol., 90, 47-55.
[Rodriguez Sanoja 2000] Rodriguez Sanoja, R.; Morlon-Guyot, J.; Jore, J.; Pintado, J.; Juge, N.; Guyot, J.P. Comparative characterization of complete and truncated forms of Lactobacillus amylovorus alpha-amylase and role of the C-terminal direct repeats in raw-starch binding (2000), Appl. Environ. Microbiol., 66, 3350-3356.
[Ramasubbu 2004] Ramasubbu, N.; Sundar, K.; Ragunath, C.; Rafi, M.M. Structural studies of a Phe256Trp mutant of human salivary alpha-amylase: implications for the role of a conserved water molecule in enzyme activity (2004), Arch. Biochem. Biophys., 421, 115-124.
[Fitter 2001] Fitter, J.; Herrmann, R.; Dencher, N.A.; Blume, A.; Hauss, T. Activity and stability of a thermostable alpha-amylase compared to its mesophilic homologue: mechanisms of thermal adaptation (2001), Biochemistry, 40, 10723-10731.
[Rydberg 2002] Rydberg, E.H.; Li, C.; Maurus, R.; Overall, C.M.; Brayer, G.D.; Withers, S.G. Mechanistic analyses of catalysis in human pancreatic alpha-amylase: detailed kinetic and structural studies of mutants of three conserved carboxylic acids (2002), Biochemistry, 41, 4492-4502.
[Aguilar 2000] Aguilar, G.; Morlon-Guyot, J.; Trejo-Aguilar, B.; Guyot, J.P. Purification and characterization of an extracellular alpha-amylase produced by Lactobacillus manihotivorans LMG 18010, an amylolytic lactic acid bacterium (2000), Enzyme Microb. Technol., 27, 406-413.
[Chang 2003] Chang, C.T.; Lo, H.F.; Chi, M.C.; Yao, C.Y.; Hsu, W.H.; Lin, L.L. Identification of essential histidine residues in a recombinant alpha-amylase of thermophilic and alkalophilic Bacillus sp. strain TS-23 (2003), Extremophiles, 7, 505-509.
[Wanderley 2004] Wanderley, K.J.; Torres, F.A.; Moraes, L.M.; Ulhoa, C.J. Biochemical characterization of alpha-amylase from the yeast Cryptococcus flavus (2004), FEMS Microbiol. Lett., 231, 165-169.
[Kim 2001] Kim, J.W.; Flowers, L.O.; Whiteley, M.; Peeples, T.L. Biochemical confirmation and characterization of the family-57-like alpha-amylase of Methanococcus jannaschii (2001), FEMS Microbiol. Rev., 46, 467-473.
[Suvd 2001] Suvd, D.; Fujimoto, Z.; Takase, K.; Matsumura, M.; Mizuno, H. Crystal structure of Bacillus stearothermophilus alpha-amylase: possible factors determining the thermostability (2001), J. Biochem., 129, 461-468.
[D'Amico 2003] D'Amico, S.; Gerday, C.; Feller, G. Temperature adaptation of proteins: engineering mesophilic-like activity and stability in a cold-adapted alpha-amylase (2003), J. Mol. Biol., 332, 981-988.
[Burhan 2003] Burhan, A.; Nisa, U.; Gokhan, C.; Omer, C.; Ashabil, A.; Osman, G. Enzymatic properties of a novel thermostable, thermophilic, alkaline and chelator-resistant amylase from an alkaliphilic Bacillus sp. isolate ANT-6 (2003), Proc. Biochem., 38, 1397-1403.
[Tull 2001] Tull, D.; Gottschalk, T.E.; Svendsen, I.; Kramhoft, B.; Phillipson, B.A.; Bisgard-Frantzen, H.; Olsen, O.; Svensson, B. Extensive N-glycosylation reduces the thermal stability of a recombinant alkalophilic Bacillus alpha-amylase produced in Pichia pastoris (2001), Protein Expr. Purif., 21, 13-23.
[Kato 2001] Kato, S.; Ishibashi, M.; Tatsuda, D.; Tokunaga, H.; Tokunaga, M. Efficient expression, purification and characterization of mouse salivary alpha-amylase secreted from methylotrophic yeast, Pichia pastoris (2001), Yeast, 18, 643-655.
[Kainuma 1998] Kainuma, K. Applied glycoscience-past, present and future (1998), Foods Food Ingredients J. Jpn., 178, 4-10.
[Momma 2004] Momma, M.; Fujimoto, Z. Expression, crystallization and preliminary X-ray crystallographic studies of Klebsiella pneumoniae maltohexaose-producing alpha-amylase (2004), Acta Crystallogr. Sect. D, 60, 2352-2354.
[Fisher 2006] Fisher, S.Z.; Govindasamy, L.; Tu, C.; Agbandje-McKenna, M.; Silverman, D.N.; Rajaniemi, H.J.; McKenna, R. Structure of human salivary alpha-amylase crystallized in a C-centered monoclinic space group (2006), Acta Crystallogr. Sect. F, 62, 88-93.
[Kandra 2005] Kandra, L.; Zajacz, A.; Remenyik, J.; Gyemant, G. Kinetic investigation of a new inhibitor for human salivary alpha-amylase (2005), Biochem. Biophys. Res. Commun., 334, 824-828.
[Fitter 2004] Fitter, J.; Haber-Pohlmeier, S. Structural stability and unfolding properties of thermostable bacterial alpha-amylases: a comparative study of homologous enzymes (2004), Biochemistry, 43, 9589-9599.
[Juge 2006] Juge, N.; Nohr, J.; Le Gal-Coeffet, M.F.; Kramhoft, B.; Furniss, C.S.; Planchot, V.; Archer, D.B.; Williamson, G.; Svensson, B. The activity of barley alpha-amylase on starch granules is enhanced by fusion of a starch binding domain from Aspergillus niger glucoamylase (2006), Biochim. Biophys. Acta, 1764, 275-284.
[Bravo Rodriguez 2006] Bravo Rodriguez, V.; Jurado Alameda, E.; Martinez Gallegos, J.F.; Reyes Requena, A.; Garcia Lopez, A.I. Enzymatic hydrolysis of soluble starch with an alpha-amylase from Bacillus licheniformis (2006), Biotechnol. Prog., 22, 718-722.
[Ramachandran 2004] Ramachandran, S.; Patel, A.K.; Nampoothiri, K.M.; Chandran, S.; Szakacs, G.; Soccol, C.R.; Pandey, A. Alpha amylase from a fungal culture grown on oil cakes and its properties (2004), Braz. Arch. Biol. Technol., 47, 309-317.
[Lombrana 2005] Lombrana, M.; Suarez, P.; San Juan, F. Two forms of alpha-amylase in mantle tissue of Mytilus galloprovincialis: purification and molecular properties of form II (2005), Comp. Biochem. Physiol. B, 142, 56-66.
[Yoon 2005] Yoon, S.; Robyt, J.F. Activation and stabilization of 10 starch-degrading enzymes by Triton X-100, polyethylene glycols, and polyvinyl alcohols (2005), Enzyme Microb. Technol., 37, 556-562.
[Mizuno 2004] Mizuno, M.; Tonozuka, T.; Uechi, A.; Ohtaki, A.; Ichikawa, K.; Kamitori, S.; Nishikawa, A.; Sakano, Y. The crystal structure of Thermoactinomyces vulgaris R-47 alpha-amylase II (TVA II) complexed with transglycosylated product (2004), Eur. J. Biochem., 271, 2530-2538.
[Sivakumar 2006] Sivakumar, N.; Li, N.; Tang, J.W.; Patel, B.K.; Swaminathan, K. Crystal structure of AmyA lacks acidic surface and provide insights into protein stability at poly-extreme condition (2006), FEBS Lett., 580, 2646-2652.
[Kang 2004] Kang, H.K.; Lee, J.H.; Kim, D.; Day, D.F.; Robyt, J.F.; Park, K.H.; Moon, T.W. Cloning and expression of Lipomyces starkeyi alpha-amylase in Escherichia coli and determination of some of its properties (2004), FEMS Microbiol. Lett., 233, 53-64.
[De 2005] De, M.; Das, K.P.; Chakrabartty, P.K. Purification and characterization of alpha-amylase from Bacillus amyloliquefaciens NCIM 2829 (2005), Indian J. Biochem. Biophys., 42, 287-294.
[Kanwal 2004] Kanwal, B.; Zia, M.A.; Yasin, M.; Rahman, K.; Sheikh, M.A. Purification and characterization of alpha-amylase from apple (Malus pumila) (2004), Int. J. Agric. Biol., 6, 233-236.
[Duy 2005] Duy, C.; Fitter, J. Thermostability of irreversible unfolding alpha-amylases analyzed by unfolding kinetics (2005), J. Biol. Chem., 280, 37360-37365.
[Ezeji 2006] Ezeji, T.C.; Bahl, H. Purification, characterization, and synergistic action of phytate-resistant alpha-amylase and alpha-glucosidase from Geobacillus thermodenitrificans HRO10 (2006), J. Biotechnol., 125, 27-38.
[Babacan 2005] Babacan, S.; Rand, A.G. Purification of amylase from honey (2005), J. Food Sci., 70, C413-C418.
[Funke 2005] Funke, I.; Melzig, M.F. Effect of different phenolic compounds on alpha-amylase activity: screening by microplate-reader based kinetic assay (2005), Pharmazie, 60, 796-797.